An enzyme

Reaction:
  L-proline + NAD(P)+ = 1-pyrroline-5-carboxylate + NAD(P)H + H+

Reactions in KEGG:
  Hydroxyproline + NAD+ <=> L-1-Pyrroline-3-hydroxy-5-carboxylate + NADH + H+ (R03291)
  Hydroxyproline + NADP+ <=> L-1-Pyrroline-3-hydroxy-5-carboxylate + NADPH + H+ (R03293)
  L-Proline + NAD+ <=> (S)-1-Pyrroline-5-carboxylate + NADH + H+ (R01248)
  L-Proline + NADP+ <=> (S)-1-Pyrroline-5-carboxylate + NADPH + H+ (R01251)

Substrates:
  L-proline; NAD+; NADP+

Products:
  1-pyrroline-5-carboxylate; NADH; NADPH; H+

Pathways:
  Arginine and proline metabolism (map00330)
  Metabolic pathways (map01100)
  Biosynthesis of secondary metabolites (map01110)

The enzyme described above: pyrroline-5-carboxylate reductase
EC 1.5.1.2
Class: Oxidoreductases > Acting on the CH-NH group of donors > With NAD+ or NADP+ as acceptor
Systematic name: L-proline:NAD(P)+ 5-oxidoreductase
Also called: proline oxidase; L-proline oxidase; 1-pyrroline-5-carboxylate reductase; NADPH-L-Delta1-pyrroline carboxylic acid reductase; L-proline-NAD(P)+ 5-oxidoreductase

Comment:
  Also reduces 1-pyrroline-3-hydroxy-5-carboxylate to L-hydroxyproline.

Orthologs:
  pyrroline-5-carboxylate reductase (proC, K00286): human PYCR2, PYCR1, PYCR3; budding yeast PRO3; Arabidopsis P5CR; E. coli proC

History:
  EC 1.5.1.2 created 1961

References:
  ADAMS E and GOLDSTONE A. Hydroxyproline metabolism. III. Enzymatic synthesis of hydroxyproline from Delta 1-pyrroline-3-hydroxy-5-carboxylate. J Biol Chem 235:3499-503 (1960) PMID:13681369
  MEISTER A et al. Enzymatic synthesis of L-pipecolic acid and L-proline. J Biol Chem 229:789-800 (1957) PMID:13502341
  SMITH ME and GREENBERG DM. Characterization of an enzyme reducing pyrroline-5-carboxylate to proline. Nature 177:1130 (1956) PMID:13334497
  YURA T and VOGEL HJ. Pyrroline-5-carboxylate reductase of Neurospora crassa; partial purification and some properties. J Biol Chem 234:335-8 (1959) PMID:13630905
